ModelSEED biochemistry: compounds

1-nitropropane (cpd25051): formula C3H7NO2, charge 0, mass 89.0; SMILES CCC[N+](=O)[O-]; InChIKey JSZOAYXJRCEYSX-UHFFFAOYSA-N; MetaCyc CPD-8127
3-nitro-2-pentanol (cpd25052): formula C5H11NO3, charge 0, mass 133.0; SMILES CCC(C(C)O)[N+](=O)[O-]; InChIKey CHOTTWGZEKCPHA-UHFFFAOYSA-N; MetaCyc CPD-8128
thiophenol (cpd25053): formula C6H5S, charge -1, mass 110.0; SMILES [S-]c1ccccc1; InChIKey RMVRSNDYEFQCLF-UHFFFAOYSA-M; MetaCyc CPD-8132; reaction: S-Adenosyl-L-methionine + thiophenol <=> S-Adenosyl-homocysteine + (methylsulfanyl)benzene (rxn45874)
crinosterol (cpd25055): formula C28H46O, charge 0, mass 398.0; SMILES CC(C)[C@H](C)/C=C/[C@@H](C)[C@H]1CC[C@H]2[C@@H]3CC=C4C[C@@H](O)CC[C@]4(C)[C@H]3CC[C@]12C; InChIKey OILXMJHPFNGGTO-SDMVIZLASA-N; MetaCyc CPD-8135; reaction: NADPH + H+ + crinosterol => NADP + Campesterol (rxn23910)
cyclohexane, nitro- (cpd25056): formula C6H11NO2, charge 0, mass 129.0; SMILES O=[N+]([O-])C1CCCCC1; InChIKey NJNQUTDUIPVROZ-UHFFFAOYSA-N; synonyms 1-nitrocyclohexan; 1-nitrocyclohexane; nitrocyclohexane; MetaCyc CPD-8139; ChEBI 74164; reaction: NADP + cyclohexane, nitro- <=> NADPH + H+ + 1-nitrocyclohexene (rxn50540)
1-nitropentane (cpd25057): formula C5H11NO2, charge 0, mass 117.0; SMILES CCCCC[N+](=O)[O-]; InChIKey BVALZCVRLDMXOQ-UHFFFAOYSA-N; MetaCyc CPD-8140
1-nitrobutane (cpd25060): formula C4H9NO2, charge 0, mass 103.0; SMILES CCCC[N+](=O)[O-]; InChIKey NALZTFARIYUCBY-UHFFFAOYSA-N; MetaCyc CPD-8145
1-nitrohexane (cpd25061): formula C6H13NO2, charge 0, mass 131.0; SMILES CCCCCC[N+](=O)[O-]; InChIKey FEYJIFXFOHFGCC-UHFFFAOYSA-N; MetaCyc CPD-8146
cyclopentane, nitro- (cpd25062): formula C5H9NO2, charge 0, mass 115.0; SMILES O=[N+]([O-])C1CCCC1; InChIKey CJSZWOGCKKDSJG-UHFFFAOYSA-N; synonyms nitrocyclopentane; nitrocyclopentase; MetaCyc CPD-8148
2-nitroethanol (cpd25063): formula C2H4NO3, charge -1, mass 91.0; SMILES [O-][N+]([O-])=CCO; InChIKey NBZCANVJUJUHIO-UHFFFAOYSA-N; MetaCyc CPD-8149
2-nitro-1-propanol (cpd25064): formula C3H7NO3, charge 0, mass 105.0; SMILES CC(CO)[N+](=O)[O-]; InChIKey PCNWBUOSTLGPMI-UHFFFAOYSA-N; MetaCyc CPD-8150
3-nitro-2-butanol (cpd25065): formula C4H9NO3, charge 0, mass 119.0; SMILES CC(O)C(C)[N+](=O)[O-]; InChIKey OJVOGABFNZDOOZ-UHFFFAOYSA-N; MetaCyc CPD-8151
7-hydroxyflavone 7-O-(6-malonyl-beta-D-glucoside) (cpd25066): formula C24H21O11, charge -1, mass 486.0; SMILES O=C([O-])CC(=O)OC[C@H]1OC(Oc2ccc3c(=O)cc(-c4ccccc4)oc3c2)[C@H](O)[C@@H](O)[C@@H]1O; InChIKey LIODKELLAQLGKG-KNVXYYRZSA-M; MetaCyc CPD-8153; reaction: Malonyl-CoA + 7-O-beta-D-glucosyl-7-hydroxyflavone <=> CoA + 7-hydroxyflavone 7-O-(6-malonyl-beta-D-glucoside) (rxn24851)
protochlorophyll a (cpd25079): formula C55H73N4O5, charge 1, mass 868.0; SMILES C=CC1=C(C)C2=[NH+]C/1=C\C1=NC(=C\C3=C(C)C4=C([O-])C(C(=O)OC)/C(=c5/[nH]/c(c(C)c5CCC(=O)OC/C=C(\C)CCCC(C)CCCC(C)CCCC(C)C)=C\2)C4=[NH+]3)/C(CC)=C1C; InChIKey WNFYKCCPDMVWRU-PTNBIZNXSA-O; MetaCyc CPD-8177
pheophytin b (cpd25080): formula C55H72N4O6, charge 0, mass 884.0; SMILES C=Cc1c(C)c2cc3nc(c4c5[nH]c(cc6nc(cc1[nH]2)C(C=O)=C6CC)c(C)c5C(=O)[C@@H]4C(=O)OC)[C@@H](CCC(=O)OC/C=C(\C)CCC[C@H](C)CCC[C@H](C)CCCC(C)C)[C@@H]3C; InChIKey ZQGOYEJYAYJFTL-LCEKIETQSA-N; MetaCyc CPD-8178; reaction: H2O + pheophytin b <=> H+ + Phytol + pheide b (rxn43646)
DNA with lesion resolved through Rec-mediated pathway (cpd25082): MetaCyc CPD-8181; reaction: DNA with lesion <=> DNA with lesion resolved through Rec-mediated pathway (rxn26023)
beta-D-glucosylpoly (ribotol phosphate) (cpd25083): formula C21H41O29P3R, charge -3; SMILES *OP(=O)([O-])OCC(O)C(O)C(O)C(O)OP(=O)([O-])OCC(OC1O[C@H](CO)[C@@H](O)[C@H](O)[C@H]1O)C(O)C(O)C(O)OP(=O)([O-])OCC(O)C(O)C(O)CO; MetaCyc CPD-8187; reaction: (Ribitol phosphate)n + UDP-GLUCOSE <=> UDP + H+ + beta-D-glucosylpoly (ribotol phosphate) (rxn17605)
CPD-8190 (cpd25084): formula C13H23OR, charge 0; SMILES *C(=O)CCCCCCCCC(=C)CC; synonyms a [phospholipid] methylene fatty acid; MetaCyc CPD-8190; reaction: S-Adenosyl-L-methionine + Phospholipid-Olefinic-Fatty-Acids <=> S-Adenosyl-homocysteine + H+ + CPD-8190 (rxn17416)
a mismatched DNA base pair (cpd25086): MetaCyc CPD-8199; reaction: a mismatched DNA base pair <=> a properly matched DNA base pair (rxn26024)
a properly matched DNA base pair (cpd25088): MetaCyc CPD-8200; reaction: a mismatched DNA base pair <=> a properly matched DNA base pair (rxn26024)
9-hydroxy-18:2delta10trans,12trans (cpd25091): formula C18H31O3, charge -1, mass 296.0; SMILES CCCCC/C=C/C=C/C(O)CCCCCCCC(=O)[O-]; InChIKey NPDSHTNEKLQQIJ-SIGMCMEVSA-M; synonyms (10E,12E)-9-hydroxyoctadeca-10,12-dienoate; dimorphecolate; dimorphecolic acid; MetaCyc CPD-8204; reaction: 18:2delta9cis,12trans => 9-hydroxy-18:2delta10trans,12trans (rxn24890)
PDTC (cpd25092): formula C7H3NO2S2, charge -2, mass 199.0; SMILES O=C([S-])c1cccc(C(=O)[S-])n1; InChIKey SSRIAMRLMUFTNV-UHFFFAOYSA-L; synonyms pyridine-2,6-bis(thiocarboxylate); pyridine-2,6-bis(thiocarboxylic acid); pyrimidine-2,6-bis(thiocarboxylate); pyrimidine-2,6-bis(thiocarboxylic acid); MetaCyc CPD-8207
dichlorodifluoromethane (cpd25100): formula CCl2F2, charge 0, mass 120.0; SMILES FC(F)(Cl)Cl; InChIKey PXBRQCKWGAHEHS-UHFFFAOYSA-N; synonyms difluorodichloromethane; electro-cf 12; eskimon 12; freon 12; frigen 12; genetron 12; MetaCyc CPD-8223
algofrene type 1 (cpd25101): formula CCl3F, charge 0, mass 136.0; SMILES FC(Cl)(Cl)Cl; InChIKey CYRMSUTZVYGINF-UHFFFAOYSA-N; synonyms arcton 9; electro-cf 11; eskimon 11; fluorotrichloromethane; freon 11; MetaCyc CPD-8224
ebelactone B (cpd25103): formula C21H36O4, charge 0, mass 352.0; SMILES CC[C@@H](C)[C@@H](O)[C@H](C)C(=O)[C@H](C)/C=C(\C)C[C@H](C)[C@@H]1OC(=O)[C@H]1CC; InChIKey UNBMQQNYLCPCHS-VYNDPHDASA-N; MetaCyc CPD-8226
(+)-thujopsene (cpd25105): formula C15H24, charge 0, mass 204.0; SMILES CC1=CC[C@@]2(C)CCCC(C)(C)[C@]23C[C@H]13; InChIKey WXQGPFZDVCRBME-BPLDGKMQSA-N; synonyms (1aR,4aR,8aR)-2,4a,8,8-tetramethyl-1,1a,4,4a,5,6,7,8-octahydrocyclopropa[d]naphthalene; KEGG C20724; MetaCyc CPD-8236; ChEBI 61737; reaction: Farnesyldiphosphate <=> PPi + (+)-thujopsene (rxn24911)
isobazzanene (cpd25106): formula C15H24, charge 0, mass 204.0; SMILES CC1=CCC(C)(C2=CCCC2(C)C)CC1; InChIKey WUOZOSFJWTXTKG-UHFFFAOYSA-N; MetaCyc CPD-8237; reaction: Farnesyldiphosphate => PPi + isobazzanene (rxn24912)
(+)-beta-barbatene (cpd25107): formula C15H24, charge 0, mass 204.0; SMILES C=C1CC[C@]2(C)C[C@H]1[C@]1(C)CCC[C@]21C; InChIKey RTONMYLSQISFQA-APIJFGDWSA-N; MetaCyc CPD-8238; reaction: Farnesyldiphosphate <=> PPi + (+)-beta-barbatene (rxn24913)
beta-acoradiene (cpd25108): formula C15H24, charge 0, mass 204.0; SMILES C=C(C)C1CC[C@@H](C)C12CC=C(C)CC2; InChIKey DVBSKQAFCDJNSL-WLYUNCDWSA-N; MetaCyc CPD-8240; reaction: Farnesyldiphosphate => PPi + beta-acoradiene (rxn24914)
delta-cuprenene (cpd25110): formula C15H24, charge 0, mass 204.0; SMILES C=C1C=CC(C2(C)CCCC2(C)C)CC1; InChIKey QPXHUMFBJLASJO-UHFFFAOYSA-N; MetaCyc CPD-8248; reaction: Farnesyldiphosphate => PPi + delta-cuprenene (rxn24918)
1-16:0-2-18:1-digalactosyldiacylglycerol (cpd25149): formula C49H90O15, charge 0, mass 918.0; SMILES CCCCCCCC/C=C\CCCCCCCC(=O)OC(COC(=O)CCCCCCCCCCCCCCC)COC1OC(COC2OC(CO)C(O)C(O)C2O)C(O)C(O)C1O; InChIKey JRCZTCGPEBCBPF-ZCXUNETKSA-N; synonyms 1-hexadecanoyl-2-(9Z-octadecenoyl)-3-O-[alpha-D-galactosyl-(1->6)-O-beta-D-galactosyl]-sn-glycerol; 16:0-18:1-DGDG; MetaCyc CPD-8298
1-(7Z-hexadecenoyl)-2-(9Z-octadecenoyl)-3-O-[alpha-D-galactosyl-(1->6)-O-beta-D-galactosyl]-sn-glycerol (cpd25150): formula C49H88O15, charge 0, mass 916.0; SMILES CCCCCCCC/C=C\CCCCCCCC(=O)OC(COC(=O)CCCCC/C=C\CCCCCCCC)COC1OC(COC2OC(CO)C(O)C(O)C2O)C(O)C(O)C1O; InChIKey ZHZAYRYUMSHSEL-IUTMSOFCSA-N; synonyms 1-16:1-2-18:1-digalactosyldiacylglycerol; 16:1-18:1-DGDG; MetaCyc CPD-8299
1-(7Z-hexadecenoyl)-2-(9Z,12Z-octadecadienoyl)-3-O-[alpha-D-galactosyl-(1->6)-O-beta-D-galactosyl]-sn-glycerol (cpd25151): formula C49H86O15, charge 0, mass 914.0; SMILES CCCCC/C=C\C/C=C\CCCCCCCC(=O)OC(COC(=O)CCCCC/C=C\CCCCCCCC)COC1OC(COC2OC(CO)C(O)C(O)C2O)C(O)C(O)C1O; InChIKey BEGKOIPFNJHKGJ-VCIGDHOFSA-N; synonyms 1-16:1-2-18:2-digalactosyldiacylglycerol; 16:1-18:2-DGDG; MetaCyc CPD-8300
1-(9Z,12Z,15Z-octadecatrienoyl)-2-(7Z-hexadecenoyl)-3-O-[alpha-D-galactosyl-(1->6)-O-beta-D-galactosyl]-sn-glycerol (cpd25152): formula C49H84O15, charge 0, mass 912.0; SMILES CC/C=C\C/C=C\C/C=C\CCCCCCCC(=O)OCC(COC1OC(COC2OC(CO)C(O)C(O)C2O)C(O)C(O)C1O)OC(=O)CCCCC/C=C\CCCCCCCC; InChIKey BYUNSMLIYJGGEO-XQCFCDRBSA-N; synonyms 1-18:3-2-16:1-digalactosyldiacylglycerol; 18:3-16:1-DGDG; MetaCyc CPD-8301; reaction: UDP-galactose + 1-(9Z,12Z,15Z-octadecatrienoyl)-2-(7Z-hexadecenoyl)-3-O-beta-D-galactosyl-sn-glycerol <=> UDP + H+ + 1-(9Z,12Z,15Z-octadecatrienoyl)-2-(7Z-hexadecenoyl)-3-O-[alpha-D-galactosyl-(1->6)-O-beta-D-galactosyl]-sn-glycerol (rxn22693)
1-(9Z,12Z-octadecadienoyl)-2-(7Z,10Z-hexadecadienoyl)-3-O-[alpha-D-galactosyl-(1->6)-O-beta-D-galactosyl]-sn-glycerol (cpd25153): formula C49H84O15, charge 0, mass 912.0; SMILES CCCCC/C=C\C/C=C\CCCCCCCC(=O)OCC(COC1OC(COC2OC(CO)C(O)C(O)C2O)C(O)C(O)C1O)OC(=O)CCCCC/C=C\C/C=C\CCCCC; InChIKey MIALTXUVFRNKOW-DVMOTSDHSA-N; synonyms 1-18:2-2-16:2-digalactosyldiacylglycerol; 18:2-16:2-DGDG; MetaCyc CPD-8302; reaction: UDP-galactose + 1-(9Z,12Z-octadecadienoyl)-2-(7Z,10Z-hexadecadienoyl)-3-O-beta-D-galactosyl-sn-glycerol <=> UDP + H+ + 1-(9Z,12Z-octadecadienoyl)-2-(7Z,10Z-hexadecadienoyl)-3-O-[alpha-D-galactosyl-(1->6)-O-beta-D-galactosyl]-sn-glycerol (rxn22689)
1-(9Z,12Z,15Z-octadecatrienoyl)-2-(7Z,10Z-hexadecadienoyl)-3-O-[alpha-D-galactosyl-(1->6)-O-beta-D-galactosyl]-sn-glycerol (cpd25154): formula C49H82O15, charge 0, mass 910.0; SMILES CC/C=C\C/C=C\C/C=C\CCCCCCCC(=O)OCC(COC1OC(COC2OC(CO)C(O)C(O)C2O)C(O)C(O)C1O)OC(=O)CCCCC/C=C\C/C=C\CCCCC; InChIKey HUTSFQHXQFCWRD-PTXCXGNASA-N; synonyms 1-18:3-2-16:2-digalactosyldiacylglycerol; 18:3-16:2-DGDG; MetaCyc CPD-8303; reaction: UDP-galactose + 1-(9Z,12Z,15Z-octadecatrienoyl)-2-(7Z,10Z-hexadecadienoyl)-3-O-beta-D-galactosyl-sn-glycerol <=> UDP + H+ + 1-(9Z,12Z,15Z-octadecatrienoyl)-2-(7Z,10Z-hexadecadienoyl)-3-O-[alpha-D-galactosyl-(1->6)-O-beta-D-galactosyl]-sn-glycerol (rxn22694)
1-(9Z,12Z-octadecadienoyl)-2-(7Z,10Z,13Z-hexadecatrienoyl)-3-O-[alpha-D-galactosyl-(1->6)-O-beta-D-galactosyl]-sn-glycerol (cpd25155): formula C49H82O15, charge 0, mass 910.0; SMILES CC/C=C\C/C=C\C/C=C\CCCCCC(=O)OC(COC(=O)CCCCCCC/C=C\C/C=C\CCCCC)COC1OC(COC2OC(CO)C(O)C(O)C2O)C(O)C(O)C1O; InChIKey KLNMHBHNJKAFAF-BAYANWAKSA-N; synonyms 1-18:2-2-16:3-digalactosyldiacylglycerol; 18:2-16:3-DGDG; MetaCyc CPD-8304; reaction: UDP-galactose + 1-(9Z,12Z-octadecadienoyl)-2-(7Z,10Z,13Z-hexadecatrienoyl)-3-O-beta-D-galactosyl-sn-glycerol <=> UDP + H+ + 1-(9Z,12Z-octadecadienoyl)-2-(7Z,10Z,13Z-hexadecatrienoyl)-3-O-[alpha-D-galactosyl-(1->6)-O-beta-D-galactosyl]-sn-glycerol (rxn22695)
1-(9Z,12Z,15Z-octadecatrienoyl)-2-(7Z,10Z,13Z-hexadecatrienoyl)-3-O-[alpha-D-galactosyl-(1->6)-O-beta-D-galactosyl]-sn-glycerol (cpd25156): formula C49H80O15, charge 0, mass 908.0; SMILES CC/C=C\C/C=C\C/C=C\CCCCCCCC(=O)OCC(COC1OC(COC2OC(CO)C(O)C(O)C2O)C(O)C(O)C1O)OC(=O)CCCCC/C=C\C/C=C\C/C=C\CC; InChIKey ZUYBPGVWQFOYNA-BUEKYXDKSA-N; synonyms 1-18:3-2-16:3-digalactosyldiacylglycerol; 18:3-16:3-DGDG; MetaCyc CPD-8305; reaction: UDP-galactose + 1-(9Z,12Z,15Z-octadecatrienoyl)-2-(7Z,10Z,13Z-hexadecatrienoyl)-3-O-beta-D-galactosyl-sn-glycerol <=> UDP + H+ + 1-(9Z,12Z,15Z-octadecatrienoyl)-2-(7Z,10Z,13Z-hexadecatrienoyl)-3-O-[alpha-D-galactosyl-(1->6)-O-beta-D-galactosyl]-sn-glycerol (rxn22690)
1-18:0-2-18:1-digalactosyldiacylglycerol (cpd25157): formula C51H94O15, charge 0, mass 946.0; SMILES CCCCCCCC/C=C\CCCCCCCC(=O)OC(COC(=O)CCCCCCCCCCCCCCCCC)COC1OC(COC2OC(CO)C(O)C(O)C2O)C(O)C(O)C1O; InChIKey SQEBBPFERCUKFC-ZZEZOPTASA-N; synonyms 1-octadecanoyl-2-(9Z-octadecenoyl)-3-O-[alpha-D-galactosyl-(1->6)-O-beta-D-galactosyl]-sn-glycerol; 18:0-18:1-DGDG; MetaCyc CPD-8306; reaction: UDP-galactose + 1-18:0-2-18:1-monogalactosyldiacylglycerol <=> UDP + H+ + 1-18:0-2-18:1-digalactosyldiacylglycerol (rxn22696)